Integration of the Microbiome, Metabolome and Transcriptomics Data Identified Novel Metabolic Pathway Regulation in Colorectal Cancer
Integration of the Microbiome, Metabolome and Transcriptomics Data Identified Novel Metabolic Pathway Regulation in Colorectal Cancer. Vartika Bisht, et al. Int J Mol Sci. 2021 Jun;22(11):5763. PMC8198673, F7

Diagrammatic representation of the qualitative integration of different methods and omics data sets to identify markers for colorectal cancer using metabolomics, transcriptomics (single-cell RNA and bulk RNA) and microbiome data sets. Gene set enrichment was used to identify associations between the genes and metabolites.
